A pathway in Homo sapiens.

Steps of the pathway:
- HIV infection -| SIAH1
- SIAH1 -| HIPK2
- HIPK2 stimulates [Wnt / B-catenin signaling]
- HIPK2 stimulates [Notch signaling]
- HIPK2 stimulates [TGF-B signaling]
- HIPK2 stimulates [p53 pathway]
- HIPK2 stimulates [NF-kB signaling]
- [Wnt / B-catenin signaling] stimulates Epithelial-mesenchymal transition markers
- Epithelial-mesenchymal transition markers -> KIDNEY FIBROSIS (dashed line)
- [Notch signaling] stimulates Epithelial-mesenchymal transition markers
- [TGF-B signaling] stimulates Epithelial-mesenchymal transition markers
- [TGF-B signaling] stimulates Apoptosis
- Apoptosis -> KIDNEY FIBROSIS (dashed line)
- [p53 pathway] stimulates Apoptosis
- [NF-kB signaling] stimulates Inflammation
- Inflammation -> KIDNEY FIBROSIS (dashed line)
- ROS DNA damage -| SIAH1

Gene products (2): SIAH1, HIPK2

Pathway name: HIPK2 in kidney fibrosis
Organism: Homo sapiens. WikiPathways WP4751.
Classified as: renal fibrosis; kidney disease pathway

This pathway shows the activation of multiple signaling pathways involved in kidney fibrosis, starting from an insult like HIV infection or oxidative stress, through the suppression of SIAH1 and increased expression of HIPK2.
This pathway was adapted from Figure 6i of Jin et. al..

Linked pathways: Notch signaling; Wnt / B-catenin signaling; TGF-B signaling; p53 pathway; NF-kB signaling
References:
- Jin Y et al. (2012) A systems approach identifies HIPK2 as a key regulator of kidney fibrosis. Nat Med. PMID 22406746